Laricitrin (cpd09264) in ModelSEED biochemistry

formula C16H12O8, charge 0, mass 331.0; SMILES COc1cc(-c2oc3cc(O)cc(O)c3c(=O)c2O)cc(O)c1O; InChIKey CFYMYCCYMJIYAB-UHFFFAOYSA-N

Synonyms: 2-(3,4-dihydroxy-5-methoxyphenyl)-5,7-dihydroxy-4-oxo-4H-chromen-3-olate; 3'-O-methylmyricetin; 3'-O-Methylmyricetin; laricitrin 3-olate; laricitrin anion

KEGG C12633; MetaCyc CPD-8605; ChEBI 60006

Formed in:
- S-Adenosyl-L-methionine + Myricetin <=> S-Adenosyl-homocysteine + Laricitrin (rxn04630, EC 2.1.1.149, 2.1.1.267)
Consumed in:
- S-Adenosyl-L-methionine + Laricitrin <=> S-Adenosyl-homocysteine + H+ + Syringetin (rxn04631, EC 2.1.1.149)
- S-Adenosyl-L-methionine + Laricitrin <=> S-Adenosyl-homocysteine + 2 H+ + 3,3'-dimethylmyricetin (rxn43287)
- S-Adenosyl-L-methionine + Laricitrin <=> S-Adenosyl-homocysteine + 2 H+ + 3',4'-dimethylmyricetin (rxn46754)